Pathway figure: Evasion of apoptosis by myofibroblasts: a hallmark of fibrotic diseases
Paper: Evasion of apoptosis by myofibroblasts: a hallmark of fibrotic diseases. Boris Hinz, et al. Nat Rev Rheumatol. ;16(1):11-31. PMC7913072, Fig. 4 |
Automatic matches of the figure's words to Homo sapiens gene names (unchecked): TGFB1, SMAD2, SMAD3, SMAD4, CTNNB1, SRF, LAP, TNF, FADD, BAD, BID, BAX

Caption: a | Myofibroblast activation is jointly promoted by biomechanical and biochemical cues. Biomechanical signalling induced by extracellular matrix (ECM) stiffness activates mechanotransduction pathways that directly control α-smooth muscle actin (α-SMA) transcription. These pathways involve β1 integrin, focal adhesion kinase (FAK) and RHO-associated protein kinase (ROCK), together with increasing traction forces in fibroblasts. Increased actomyosin activity causes the nuclear translocation of myocardin-related transcription factor (MRTF), as well as the transcriptional co-activators yes-associated protein (YAP) and transcriptional co-activator with PDZ-binding motif (TAZ), which regulate α-SMA expression by binding and activating other transcription factors, such as serum response factor (SRF), TEA domain family member (TEAD), T cell factor/lymphoid enhancer-binding factor (TCF/LEF) and β-catenin. ECM stiffness and mechanical forces also regulate force-dependent activation of latent transforming growth factor-β1 (TGFβ1) by increasing resistance to traction forces generated by fibroblasts. In this mechanism, extracellular latent TGFβ1 (TGFβ1 with its latency-associated peptide (L AP)) is released from latent TGFβ1 binding protein stores when αv integrins respond to mechanical pulling forces. Once activated, TGFβ1 binds to TGFβ receptors and promotes canonical mothers against decapentaplegic homolog 3 (SMAD3) activation. Activated SMAD3 binds to SMAD4 and translocates to the nucleus, where it binds to SMAD-binding elements in the promoters of fibrogenic genes, such as ACTA2 (encoding α-SMA). Together, myofibroblast activation is controlled by both the TGFβ–SMAD pathway, as well as biomechanical pathways such as integrin–FAK–ROCK–MRTF–YAP–TAZ signalling. b | Mitochondria in activated myofibroblasts contain large amounts of pro-apoptotic factors, which force these cells to activate pro-survival mechanisms to ensure survival. The intrinsic pathway of apoptosis is directly inhibited by TGFβ1 via activation of ABL signalling, which increases the amount of the pro-survival proteins BCL-2 and BCL-XL. TGFβ1 also blocks the intrinsic pathway by inhibiting the pro-apoptotic protein BCL-2-associated death promoter (BAD) via the FAK–PI3K–AKT signalling pathway, and TGFβ1-mediated FAK signalling blocks the extrinsic pathway of apoptosis by inhibiting sphingomyelinase (ASMase), an enzyme that controls FAS-mediated apoptosis by generating ceramide from sphingomyelin. Biomechanical signalling similarly inhibits the intrinsic pathway via the biomechanically regulated TGFβ–FAK–YAP1–TAZ–BCL-XL and TGFβ–ROCK–MRTF–BCL-2 pathways. Moreover, ECM stiffness induces expression of the microRNAs miR-21 and miR-29a, which promote the survival of myofibroblasts by increasing the expression of pro-survival BCL-2 proteins. Both ECM stiffness and TGFβ1 can also block apoptosis by increasing amounts of X-linked inhibitor of apoptosis protein (XIAP), a direct caspase inhibitor. AKT, pro-survival protein kinase B; BAK, BCL-2 homologous antagonist/killer; BAX, BCL-associated X protein; BID, BH3-interacting domain death agonist; BIM, BCL-2-interacting mediator of cell death (also known as BCL2L11); PI3K, phosphoinositide 3-kinase; TGFβRII, transforming growth factor-β receptor II.
